weifuchun
Homo sapiens, Comparative Toxicogenomics Database, MeSH C000708357

Interactions in context:
- weifuchun affects the reaction [Methylnitronitrosoguanidine results in increased expression of BCL2 protein] (PMID 36403744)
- weifuchun inhibits the reaction [Methylnitronitrosoguanidine results in increased secretion of IL6 protein] (PMID 36403744)
- weifuchun inhibits the reaction [Methylnitronitrosoguanidine results in increased secretion of TNF protein] (PMID 36403744)

Effects on cell and tissue processes:
- weifuchun inhibits the reaction [Methylnitronitrosoguanidine results in increased alkaline phosphatase activity], in Stomach, Epithelial Cells, Cell Line, Transformed (PMID 36403744)
- weifuchun inhibits the reaction [Methylnitronitrosoguanidine results in increased cellular metabolic process], in Stomach, Epithelial Cells, Cell Line, Transformed (PMID 36403744)
